MNXR201104: reaction in the MetaNetX namespace

Reaction: diphosphate (MNXM11) + (E)-gamma-bisabolene (MNXM4924) = (2Z,6Z)-farnesyl diphosphate (MNXM732546)
Mass and charge balanced.
Compounds:
- diphosphate (MNXM11; chebi:33019), HO7P2, charge -3, SMILES [H]OP(=O)([O-])OP(=O)([O-])[O-]
- (E)-gamma-bisabolene (MNXM4924; chebi:49239), C15H24, charge 0, SMILES CC(C)=CCC/C(C)=C1/CC=C(C)CC1
- (2Z,6Z)-farnesyl diphosphate (MNXM732546; chebi:60374), C15H25O7P2, charge -3, SMILES CC(C)=CCC/C(C)=C\CC/C(C)=C\COP(=O)([O-])OP(=O)([O-])[O-]

The same reaction in each source database:
- Rhea 68468: (2Z,6Z)-farnesyl diphosphate = (E)-gamma-bisabolene + diphosphate
